# Heterotrimeric G protein complex (GNAS-L, GNB3, GNG5)

Organism: Homo sapiens
Source: CORUM
Cell line: Sf9 cells
Purification: coimmunoprecipitation
Reference: PMID 25733868

GNAS is alternatively spliced, the variant in this complex is GNAS-L.

Subunits (3):
- GNAS (GNAS complex locus): Guanine nucleotide-binding protein G(s) subunit alpha isoforms short
- GNG5 (G protein subunit gamma 5): Guanine nucleotide-binding protein G(I)/G(S)/G(O) subunit gamma-5
- GNB3 (G protein subunit beta 3): Guanine nucleotide-binding protein G(I)/G(S)/G(T) subunit beta-3

Synonyms: GNAS-L-GNB3-GNG5 complex; G protein alpha-beta-gamma trimer; G-protein alpha(s)-L-beta3-gamma5 complex
Functions: heterotrimeric G-protein complex; signal transduction; regulation of G protein-coupled receptor signaling pathway
